CTDSPL: pathway-derived functional interactions
Reactome functional interaction network. Organism: Homo sapiens.

- CTDSPL acts on [activation] SMAD1, SMAD2, SMAD3.